Reaction: UDP (MNXM1102128) + H(+) (MNXM1) + an aryl beta-D-glucoside (MNXM731290) = UDP-alpha-D-glucose (MNXM1364019) + a phenol (MNXM743990)
Mass and charge balanced.
Compounds:
- UDP (MNXM1102128; chebi:58223), C9H11N2O12P2, charge -3, SMILES O=C1C=CN([C@@H]2O[C@H](COP(=O)([O-])OP(=O)([O-])[O-])[C@@H](O)[C@H]2O)C(=O)N1
- H(+) (MNXM1; mnx:PROTON), H, charge 1, SMILES [H+]
- an aryl beta-D-glucoside (MNXM731290; metacycM:Aryl-beta-D-Glucosides), C12H11O6*5, charge 0, SMILES [*]C1=C([*])C([*])=C(O[C@@H]2O[C@H](CO)[C@@H](O)[C@@H](O)[C@H]2O)C([*])=C1[*]
- UDP-alpha-D-glucose (MNXM1364019; chebi:58885), C15H22N2O17P2, charge -2, SMILES O=C1C=CN([C@@H]2O[C@H](COP(=O)([O-])OP(=O)([O-])O[C@H]3O[C@H](CO)[C@@H](O)[C@H](O)[C@H]3O)[C@@H](O)[C@H]2O)C(=O)N1
- a phenol (MNXM743990; metacycM:Phenols), C6HO*5, charge 0, SMILES [*]C1=C([*])C([*])=C(O)C([*])=C1[*]

The same reaction in each source database:
- MetaCyc: UDP-alpha-D-glucose + a phenol => UDP + an aryl beta-D-glucoside + H+

Names: phenol beta-glucosyltransferase
EC numbers: 2.4.1.35 (phenol beta-glucosyltransferase)
Source identifiers: MetaCyc PHENOL-BETA-GLUCOSYLTRANSFERASE-RXN
MetaNetX MNXR143779
